SynGO synapse annotation of Ppp1r9a
GO-CAM causal activity model. Organism: Mus musculus.
Rationale: Fig3B shows that Neurabin-1 null mice are impaired in HFS-LTP induction in striatal neurons, but not in LTD induction (Fig3A). The impairment can be restored by a D1 agonist. This suggests modulation of the postsynaptic receptors, probably AMPA through PP-1 (see support ref). This is also supported by data in Fig2 that show that AMPA current rundown is normal, but the D1-mediated AMPA current increase is impaired in Neurabin-1 null neurons. Fig4 and Fig5 show that striatal neurabin KO have in increased mini frequency, with normal mEPSC amplitude. This suggests that also on the presynaptic side, neurotransmission has been altered. This is in accordance of the both pre- and post-synaptic localisation of Neurabin-1.. Experimental description: Figure legends: "The D1/PP1-mediated regulation of AMPA receptor currents is differently impaired in neurons from neurabin KO or spinophilin KO mice."
Gene products: Ppp1r9a

Annotated activities:
1. activity of Ppp1r9a [knockout, patch-clamp recording: PMID 16600521]
   part of: modulation of chemical synaptic transmission (occurs in striatum) [PMID 16600521]